lysylvaline
Mus musculus, Comparative Toxicogenomics Database, MeSH C110469

Effects on cell and tissue processes:
- [bisphenol F affects peptide metabolic process] which results in decreased abundance of lysylvaline, in Liver (PMID 38685157)
